1-O-beta-D-malylglucose (cpd33587) in ModelSEED biochemistry

formula C10H15O10, charge -1, mass 295.222; SMILES O=C(C[C@H](O)C(=O)[O-])O[C@@H]1O[C@H](CO)[C@@H](O)[C@H](O)[C@H]1O; InChIKey JNPIKEGPAFWHLI-RFSIWRIWSA-M

Synonyms: 1-O-malyl-beta-D-glucose

MetaCyc CPD-15286

Consumed in:
- Cyanidin 3-O-glucoside + 1-O-beta-D-malylglucose <=> D-Glucose + cyanidin 3-O-(6"-O-malyl-beta-D-glucoside) (rxn42377)
- Mirtillin + 1-O-beta-D-malylglucose <=> D-Glucose + delphinidin 3-O-(6"-O-malyl-beta-D-glucoside) (rxn46826)
- Pelargonidin 3-glucoside + 1-O-beta-D-malylglucose <=> D-Glucose + pelargonidin 3-O-(6"-O-malyl-beta-D-glucoside) (rxn47626)